Cysteine Metabolism in Escherichia coli UTI89
Subsystem of iUTI89_1310, a genome-scale metabolic model of Escherichia coli UTI89. It holds 14 reactions and 25 genes.

- Cys Gly + H2O -> L-Cysteine + Glycine in the cytosol. Alanyl aminopeptidase (cys-gly) (EC 3.4.11.2, 3.4.13.18, 3.4.11.23, 3.4.11.1, 3.4.13.-), encoded by pepD or pepN or pepA or pepB.
- L-Cysteine + H2O -> Hydrogen sulfide + Ammonium + Pyruvate in the cytosol. Cysteine Desulfhydrase (EC 4.4.1.28, 4.4.1.8, 4.4.1.1), encoded by tnaA or metC.
- O-Acetyl-L-serine + Hydrogen sulfide -> Acetate + L-Cysteine + H+ in the cytosol. Cysteine synthase (EC 2.5.1.47, 2.5.1.65), encoded by cysK or cysM.
- D-Cysteine + H2O -> Hydrogen sulfide + Ammonium + Pyruvate in the cytosol. D-cysteine desulfhydrase (EC 4.4.1.15), encoded by UTI89_C2120.
- 3-Sulfino-L-alanine + 2 H+ -> L-Alanine + Sulfur dioxide in the cytosol. L-cysteine sulfinic acid desulfurase (EC 4.1.1.12, 4.4.1.1), encoded by UTI89_C3183.
- Hydrogen cyanide + Mercaptopyruvate -> H+ + Pyruvate + Thiocyanate in the cytosol. 3-mercaptopyruvate sulfurtransferase (EC 2.8.1.2), encoded by sseA.
- ATP + GTP + H2O + Sulfate -> Adenosine 5'-phosphosulfate + GDP + Phosphate + Diphosphate in the cytosol. Sulfate adenyltransferase (EC 2.7.7.4), encoded by cysN and cysD.
- Adenosine 5'-phosphosulfate + ATP -> ADP + H+ + 3'-Phosphoadenylyl sulfate in the cytosol. Adenylyl-sulfate kinase (EC 2.7.1.25), encoded by cysC.
- 3'-Phosphoadenylyl sulfate + Reduced thioredoxin -> 2 H+ + Adenosine 3',5'-bisphosphate + Sulfite + Oxidized thioredoxin in the cytosol. Phosphoadenylyl-sulfate reductase (thioredoxin) (EC 1.8.4.8), encoded by (cysH and trxC) or (cysH and trxA).
- H2O + Adenosine 3',5'-bisphosphate -> AMP + Phosphate in the cytosol. 3',5'-bisphosphate nucleotidase (EC 3.1.3.7, 3.1.3.97), encoded by cysQ.
- 5 H+ + 3 Nicotinamide adenine dinucleotide phosphate - reduced + Sulfite -> 3 H2O + Hydrogen sulfide + 3 Nicotinamide adenine dinucleotide phosphate in the cytosol. Sulfite reductase (NADPH2) (EC 1.8.1.2), encoded by cysI and cysJ.
- Glutaredoxin (reduced) + 3'-Phosphoadenylyl sulfate -> Glutaredoxin (oxidized) + 2 H+ + Adenosine 3',5'-bisphosphate + Sulfite in the cytosol. Phosphoadenylyl-sulfate reductase (glutaredoxin) (EC 1.8.4.8), encoded by (cysH and grxA) or (cysH and grxB) or (cysH and ydhD) or (cysH and grxC).
- Acetyl-CoA + L-Serine <-> O-Acetyl-L-serine + Coenzyme A in the cytosol. Serine O-acetyltransferase (EC 2.3.1.30), encoded by cysE.
- 2 Reduced glutathione + S-Sulfo-L-cysteine -> L-Cysteine + Oxidized glutathione + H+ + Sulfite in the cytosol. S-sulfo-L-cysteine sulfite lyase, no gene assigned.

Genes: cysC, pepD, pepN, pepA, pepB, cysQ, UTI89_C2120, tnaA, metC, cysK, cysM, UTI89_C3183, sseA, cysH, trxC, trxA, grxA, grxB, ydhD, grxC, cysN, cysD, cysI, cysJ, cysE